MNXR133121: kynurenine--oxoglutarate transaminase

Reaction: L-leucine + 2-oxobutanoate = alpha-aminobutyric acid + Keto-Acid
Not balanced or not checked.
EC numbers: 2.6.1.7 (kynurenine--oxoglutarate transaminase)

The same reaction in each source database:
- SABIO-RK 7007: 2-Oxobutyrate + Leucine = Aminobutyrate + Ketoacid
